Membrane-bound chemoreceptors

Organism: Bacillus subtilis 168
Source: SubtiWiki functional category

Parent categories: Lifestyles > Exponential and early post-exponential lifestyles > Motility and chemotaxis > Signal transduction in motility and chemotaxis

Genes and their functions:
- mcpA (BSU_31240): control of chemotaxis, sensing of acidic enviromnents
   product: methyl-accepting chemotaxis protein
   reaction: responsible for repellent response towards phenol and other aromatics (via the signaling domain) [PMID 35007157]
   modification: deamination of Gln-586, Gln-593, and Gln-594 (by cheD) [PMID 22931217]
   localization: cell membrane [PMID 18763711, 21515776]
- mcpB (BSU_31260): control of chemotaxis, sensing of different compounds
   product: methyl-accepting chemotaxis protein
   effectors: asparagine (binds to the part of McpB that is exposed to the exterior) [PMID 19864420]
   kinetics: K(D) for asparagine: 14 myM [PMID 19864420]
   modification: methylated at residues Gln371, Glu630, and Glu637 [PMID 20864474]
   localization: cell membrane [PMID 18763711, 21515776]; localized at the cell poles, but in the presence of high asparagine concentration there is a reversible re-localization to the sides of the cell (lateral clusters) [PMID 21098025]
- mcpC (BSU_13950): control of chemotaxis to proline, threonine, glycine, serine, lysine, valine and arginine
   product: methyl-accepting chemotaxis protein
   reaction: deaminated mcpC stimulates phosphorylation of cheA [PMID 22931217]; responsible for attractant response towards phenol and other aromatics at low (micromolar) concentrations [PMID 35007157]
   modification: deamination of Gln-609 (by cheD) [PMID 22931217], deaminated mcpC stimulates phosphorylation of cheA [PMID 22931217]
   localization: cell membrane [PMID 18763711, 21515776]
- tlpA (BSU_31250): control of chemotaxis, sensing of acidic environments
   product: methyl-accepting chemotaxis protein
   localization: cell membrane [PMID 21515776], Polar (Septum) [PMID 16479537]; accumulates at strongly curved membrane areas generated during cell division [PMID 26522943]
- tlpB (BSU_31230): control of chemotaxis, sensing of alkaline environments
   product: methyl-accepting chemotaxis protein
   localization: cell membrane [PMID 21515776]
- tlpC (BSU_03440): control of chemotaxis
   product: methyl-accepting chemotaxis protein
   localization: cell membrane [PMID 21515776]
- yoaH (BSU_18610): control of chemotaxis
   product: membrane-bound chemotaxis receptor
   localization: cell membrane [PMID 21515776]
- yvaQ (BSU_33690): control of chemotaxis
   product: membrane-bound chemotaxis receptor
   localization: cell membrane (according to UniProt)
